Pathway figure: Amino acid signaling to mTORC1
Paper: Nutrient Regulation of the mTOR Complex 1 Signaling Pathway. Sang Gyun Kim, et al. Mol Cells. 2013 Jun 30;35(6):463-473. PMC3887879, F2
Text mining of the figure suggests these Homo sapiens genes: MTOR, RPTOR, RRAGA, RHEB

Caption: Amino acid signaling to mTORC1. The key mechanisms by which amino acids activate mTORC1 on the lysosomal surface are depicted. Under amino acid deficiency, the inactive state of the v-ATPase-Ragulator complex is unable to activate Rag GTPases on the lysosomal surface, thus mTORC1 cannot be recruited to the lysosome. In addition, LRS is inactive due to low level of leucine. Under amino acid sufficiency, the v-ATPase-Ragulator complex is activated through a lysosomal ‘inside-out’ mechanism, which in turn promotes the GTP-charging of RagA/B via a GEF function of the Ragulator. Activated Rags then recruit mTORC1 to the lysosomal surface, where mTORC1 can be activated by Rheb by integrating amino acid signals with other upstream signals converging on the Rheb GTPase. Under conditions of leucine availability, activated LRS signals to the Rags through the cytoplasmic face of the lysosome.
